Metarhodopsins-II (cpd27505) in ModelSEED biochemistry

formula C26H40N2O2R2, charge 2; SMILES *[NH2+][C@@H](CCCC/[NH+]=C/C=C(C)/C=C/C=C(C)/C=C/C1=C(C)CCCC1(C)C)C(=O)O*

Synonyms: a metarhodopsin II

MetaCyc Metarhodopsins-II

Formed in:
- hn + Rhodopsins <=> Metarhodopsins-II (rxn22994)
Consumed in:
- H2O + Metarhodopsins-II <=> Retinal + Aporhodopsins (rxn22995)
- 11C-Retinal-RALBPs + Metarhodopsins-II <=> All-trans-retinal-RALBPs + Rhodopsins (rxn23611)
- hn + Metarhodopsins-II <=> Rhodopsins (rxn23612)
- Metarhodopsins-II + Retinoid-binding-proteins <=> All-trans-3-hydroxyretinal-RBPs + Apo-Rhodopsin-Rh1 (rxn23622)